Measured equilibrium constants and enthalpies of enzyme-catalysed reactions
CTP(aq) + D-glucose 1-phosphate(aq) = CDPglucose(aq) + pyrophosphate(aq)
  Mayer R.M.; Ginsburg V.; J. Biol. Chem.; 240 1900 (1965). Method: radioactivity and spectrophotometry. Buffer: Tris (0.05 mol dm-3).
  - K' 1, T 310.15 K, pH 8, rating B
CTP(aq) + D-glucose 1-phosphate(aq) = CDPglucose(aq) + pyrophosphate(aq)
  Kimata K.; Suzuki S.; J. Biol. Chem.; 241 1099 (1966). Method: spectrophotometry and enzymatic assay. Buffer: Tris (0.063 mol dm-3) + HCl.
  - K' 0.57, T 310.15 K, pH 8.5, rating B

Thermodynamics of the reactions of glucose-1-phosphate cytidylyltransferase (EC 2.7.7.33), NIST TECRDB.